D-alanine degradation in Burkholderia ambifaria (strain MC40-6)

Class: Amino-acid degradation

Sub-pathway: NH(3) and pyruvate from D-alanine
Step 1 of 1: D-amino acid dehydrogenase, gene dadA (BamMC406_0944), UniProt B1YV52, EC 1.4.99.-
  a D-alpha-amino acid + A + H2O = a 2-oxocarboxylate + AH2 + NH4(+) [RHEA:18125]
  Cofactors: FAD
